One subsystem of Sco-GEM, a genome-scale metabolic model of Streptomyces coelicolor A3(2): 2 reactions and 2 genes.
The model file names no subsystems; reactions are grouped by the subsystem or pathway that their identifiers have in BiGG, VMH, KEGG or MetaCyc, so a group may be only a fragment of its pathway.

reaction | equation | compartment | EC | gene rule | PMID
3-chlorobenzyl alcohol dehydrogenase | 3-chlorobenzylalcohol + NAD+ => 3-chlorobenzaldehyde + H+ + NADH | cytoplasm | 1.1.1.90 | G_SCO6442 | -
3-chlorobenzaldehyde dehydrogenase | 3-chlorobenzaldehyde + H2O + NAD+ => 3-chlorobenzoate + 2 H+ + NADH | cytoplasm | 1.2.1.28 | G_SCO7436 | -

Subsystem: 3-chlorotoluene degradation II